Speech Delay
Organism: Homo sapiens
Source: DisGeNet, disease

Members (11):
BCL11A, CNTNAP2, DPYD, ERF, FOXP2, GRIN2A, KCNA2, NRXN1, PTEN, SETBP1, SHANK3